A KEGG ortholog group

Pathways
* Peroxisome (map04146)

The ortholog described above: peroxisomal membrane protein 4
KEGG ortholog K13350
Symbol: PXMP4, PMP24

Genes in model organisms
* Homo sapiens (human): PXMP4
* Mus musculus (house mouse): Pxmp4
* Caenorhabditis elegans (nematode): pxmp-4
* Rattus norvegicus (rat): Pxmp4
* Danio rerio (zebrafish): pxmp4

References
* Wu M and Ho SM. PMP24, a gene identified by MSRF, undergoes DNA hypermethylation-associated gene silencing during cancer progression in an LNCaP model. Oncogene 23:250-9 (2004) doi:10.1038/sj.onc.1207076
